Immunology of COVID-19: Current State of the Science
Immunology of COVID-19: Current State of the Science. Nicolas Vabret, et al. Immunity. 2020 Jun 16;52(6):910-941. PMC7200337, Figure 6

Available Therapeutic Options to Manage COVID-19 Immunopathology and to Deter Viral Propagation(A) Rdrp inhibitors (remdesivir, favipiravir), protease inhibitors (lopinavir/ritonavir), and antifusion inhibitors (arbidol) are currently being investigated in their efficacy in controlling SARS-CoV-2 infections.(B) CQ and HCQ increase the pH within lysosomes, impairing viral transit through the endolysosomal pathway. Reduced proteolytic function within lysosomes augments antigen processing for presentation on MHC complexes and increases CTLA4 expression on Tregs.(C) Antagonism of IL-6 signaling pathway and of other cytokine-/chemokine-associated targets has been proposed to control COVID-19 CRS. These include secreted factors like GM-CSF that contribute to the recruitment of inflammatory monocytes and macrophages.(D) Several potential sources of SARS-CoV-2 neutralizing antibodies are currently under investigation, including monoclonal antibodies, polyclonal antibodies, and convalescent plasma from recovered COVID-19 patients.GM-CSF, granulocyte-macrophage colony-stimulating factor; CQ, chloroquine; HCQ, hydroxychloroquine; RdRp, RNA-dependent RNA polymerase.

Automatic matches of the figure's words to Homo sapiens gene names (unchecked): ACE2, CCL2, IL6R, TLR9, TLR7
